Pathway: UDP-N-acetyl-alpha-D-glucosamine biosynthesis
Organism: Yersinia pestis

Class: Nucleotide-sugar biosynthesis

Sub-pathway: N-acetyl-alpha-D-glucosamine 1-phosphate from alpha-D-glucosamine 6-phosphate (route II)
Step 2 of 2: Bifunctional protein GlmU, gene glmU (YPO4119), UniProt Q8Z9S7, EC 2.7.7.23, 2.3.1.157
  alpha-D-glucosamine 1-phosphate + acetyl-CoA = N-acetyl-alpha-D-glucosamine 1-phosphate + CoA + H(+) [RHEA:13725]
  N-acetyl-alpha-D-glucosamine 1-phosphate + UTP + H(+) = UDP-N-acetyl-alpha-D-glucosamine + diphosphate [RHEA:13509]
  Cofactors: Mg(2+)
  Location: Cytoplasm
  Evidence for the pathway: by sequence model

Sub-pathway: UDP-N-acetyl-alpha-D-glucosamine from N-acetyl-alpha-D-glucosamine 1-phosphate
Step 1 of 1: Bifunctional protein GlmU, gene glmU (YPO4119), UniProt Q8Z9S7, EC 2.7.7.23, 2.3.1.157
  alpha-D-glucosamine 1-phosphate + acetyl-CoA = N-acetyl-alpha-D-glucosamine 1-phosphate + CoA + H(+) [RHEA:13725]
  N-acetyl-alpha-D-glucosamine 1-phosphate + UTP + H(+) = UDP-N-acetyl-alpha-D-glucosamine + diphosphate [RHEA:13509]
  Cofactors: Mg(2+)
  Location: Cytoplasm
  Evidence for the pathway: by sequence model
